Dppa2 (MGI:MGI:2157523)
Organism: Mus musculus
Type: Gene Ontology causal activity model

Annotated activities:
- Dppa2 has chromatin binding; input Syce1 [PMID 21896782]
- Dppa2 acts causally upstream of or within epigenetic regulation of gene expression [PMID 21896782]
- Dppa2 acts causally upstream of or within stem cell population maintenance [PMID 19846433]
- Dppa2 acts causally upstream of or within positive regulation of stem cell proliferation [PMID 19846433]
- Dppa2 acts causally upstream of or within lung-associated mesenchyme development (results in development of lung) [PMID 21896782]
Other statements:
- Dppa2 (located in nucleus) [PMID 21896782]